SWI/SNF-related chromatin-remodeling complex (Brm-based)
Mus musculus, CORUM

MeCP2 is assembled on chromatin in a methylation-dependent manner. Transcriptional repression by MeCP2 involves a corepressor complex containing Sin3 and histone deacetylase (HDAC).

Functions: negative regulation of transcription, DNA-templated; chromatin remodeling
Cell line: NIH3T3 cells
Purification: coimmunoprecipitation
Reference: PMID 15696166

Subunits (7):
- Hdac2 (histone deacetylase 2): Histone deacetylase 2
- Smarca2 (SWI/SNF related BAF chromatin remodeling complex subunit ATPase 2): Putative uncharacterized protein
- Smarce1 (SWI/SNF related BAF chromatin remodeling complex subunit E1): SWI/SNF-related matrix-associated actin-dependent regulator of chromatin subfamily E member 1
- Mecp2 (methyl CpG binding protein 2): Methyl-CpG-binding protein 2
- Sin3a (SIN3 transcription regulator family member A): Paired amphipathic helix protein Sin3a
- Smarcc1 (SWI/SNF related BAF chromatin remodeling complex subunit C1): SWI/SNF complex subunit SMARCC1
- Smarcb1 (SWI/SNF related BAF chromatin remodeling complex subunit B1): SWI/SNF-related matrix-associated actin-dependent regulator of chromatin subfamily B member 1
